Poly(A) polymerase gamma (gene PAPOLG, UniProt Q9BWT3, HMDBP01081, locus 2p16.1); also called Neo-PAP, Neo-poly(A) polymerase, PAP-gamma, Polynucleotide adenylyltransferase gamma, SRP RNA 3'-adenylating enzyme

Organism: Homo sapiens
Type: enzyme
EC: 2.7.7.19
Location: Nucleus
General function: Involved in nucleotidyltransferase activity
Specific function: Responsible for the post-transcriptional adenylation of the 3'-terminal of mRNA precursors and several small RNAs including signal recognition particle (SRP) RNA, nuclear 7SK RNA, U2 small nuclear RNA, and ribosomal 5S RNA.
Domains: NTP_transf_2 (PF01909), PAP_central; (PF04928), PAP_RNA-bind (PF04926)

Associated metabolites
Pyrophosphate; Adenosine triphosphate; Phosphate

Pathways
mRNA surveillance pathway (map03015)

Gene Ontology
Biological process: transcription, DNA-dependent; mRNA polyadenylation
Cellular component: nucleus
Component: organelle; membrane-bounded organelle; intracellular membrane-bounded organelle; nucleus
Function: binding; catalytic activity; transferase activity; transferase activity, transferring phosphorus-containing groups; nucleic acid binding; rna binding; nucleotidyltransferase activity; adenylyltransferase activity; polynucleotide adenylyltransferase activity
Molecular function: metal ion binding; ATP binding; RNA binding; polynucleotide adenylyltransferase activity
Process: metabolic process; biosynthetic process; macromolecule metabolic process; cellular macromolecule metabolic process; rna metabolic process; macromolecule biosynthetic process; cellular macromolecule biosynthetic process; rna processing; transcription; rna polyadenylation; rna 3'-end processing

References
PMID 14702039, PMID 15489334, PMID 18669648, PMID 19690332, PMID 15302935, PMID 19413330, PMID 18220336, PMID 11287430, PMID 11463842